Reaction: H2O + Isomaltose <-> 2 beta-D-Glucose (SABIO-RK)
MetaNetX Reaction: MNXR130214

Athelia rolfsii: glucan 1,4-alpha-glucosidase (EC 3.2.1.3). Source: Purification and properties of the raw-starch-digesting glucoamylases from Corticium rolfsii (PMID 9802217).
  - Isomaltose + H2O => beta-D-Glucose; rate law Michaelis-Menten; pH 4.5, 30 °C; Km(Isomaltose) 0.02 M, Vmax 0.0005 g/(s g
  - H2O + Isomaltose => beta-D-Glucose; rate law Michaelis-Menten; pH 4.5, 30 °C; Km(Isomaltose) 0.0204 M, Vmax 0.0005 g/(s g
  - Isomaltose + H2O => beta-D-Glucose; rate law Michaelis-Menten; pH 4.5, 30 °C; Km(Isomaltose) 0.0217 M, Vmax 0.0007167 g/(s g
  - H2O + Isomaltose => beta-D-Glucose; rate law Michaelis-Menten; pH 4.5, 30 °C; Vmax 0.00075 g/(s g, Km(Isomaltose) 0.023 M
Athelia rolfsii: glucan 1,4-alpha-glucosidase (EC 3.2.1.3), Q12596. Source: Purification and properties of the raw-starch-digesting glucoamylases from Corticium rolfsii (PMID 9802217).
  - H2O + Isomaltose => beta-D-Glucose; rate law Michaelis-Menten; pH 4.5, 30 °C; Km(Isomaltose) 0.0201 M, Vmax 0.0005 g/(s g
Bacteroides thetaiotaomicron: glucan 1,4-alpha-glucosidase (EC 3.2.1.3).
  - Isomaltose + H2O => beta-D-Glucose; rate law Michaelis-Menten; recombinant; pH 6.5, 37 °C; concentration(unknown compound) 2.4e-09 to 1.2e-08 M, kcat/Km(Isomaltose) 1.66e+04 M^-1 s^-1, kcat 105 ± 4.6 s^-1, Km(Isomaltose) 0.00634 ± 0.00035 M